MNXR188036: reaction in the MetaNetX namespace

Reaction: 12,13-epoxy-9,10-trichoene-2-ol + Flavin + H2O = 2-hydroxytrichodiene + Reduced flavin + O2
Not balanced or not checked.

The same reaction in each source database:
- ModelSEED rxn48495: O2 + Reduced flavin + 2-hydroxy trichodiene = H2O + H+ + Flavin + 12,13-epoxy-9,10-trichoene-2-ol
